Published model mus_musculus: Arachidonic acid metabolism
Organism: an organism that the file does not name
38 reactions.
The model file names no subsystems; reactions are grouped by the subsystem or pathway that their identifiers have in BiGG, VMH, KEGG or MetaCyc, so a group may be only a fragment of its pathway.

- (5Z,8Z,11Z,14Z)-Icosatetraenoic acid + Lysophospholipid => H2O + Phosphatidylcholine in the cytosol. Phosphatidylcholine 2-acylhydrolase, no gene assigned.
- 2 Oxygen + (5Z,8Z,11Z,14Z)-Icosatetraenoic acid => Prostaglandin G2 in the cytosol. Arachidonate:oxygen oxidoreductase;, no gene assigned.
- 2 Prostaglandin G2 => Oxygen + 2 Prostaglandin H2 in the cytosol. Prostaglandin H2:oxygen oxidoreductase, no gene assigned.
- Prostaglandin H2 => Prostaglandin E2 in the cytosol. (5Z,13E)-(15S)-9alpha,11alpha-Epidioxy-15-hydroxyprosta-5,13-, no gene assigned.
- NADPH + H+ + Prostaglandin E2 => Prostaglandin F2alpha in the cytosol. (5Z,13E)-(15S)-9alpha,11alpha,15-trihydroxyprosta-5,13-, no gene assigned.
- Prostaglandin H2 => (5Z,13E)-(15S)-9alpha,15-Dihydroxy-11-oxoprosta-5,13-dienoate in the cytosol. (5Z,13E)-(15S)-9alpha,11alpha-Epidioxy-15-hydroxyprosta-5,13-, no gene assigned.
- Prostaglandin H2 => Prostaglandin I2 in the cytosol. (5Z,13E)-(15S)-9alpha,11alpha-Epidioxy-15-hydroxyprosta-5,13-, no gene assigned.
- Prostaglandin H2 => Thromboxane A2 in the cytosol. (5Z,13E)-(15S)-9alpha,11alpha-Epidioxy-15-hydroxyprosta-5,13-, no gene assigned.
- Oxygen + (5Z,8Z,11Z,14Z)-Icosatetraenoic acid => 15(S)-HPETE in the cytosol. Arachidonate:oxygen 15-oxidoreductase, no gene assigned.
- 2 Glutathione + 15(S)-HPETE => H2O + Glutathione disulfide + (15S)-15-Hydroxy-5,8,11-cis-13-trans-eicosatetraenoate in the cytosol. Glutathione: 15-HPETE oxidoreductase, no gene assigned.
- 15(S)-HPETE => 15H-11,12-EETA in the cytosol. rxn04848, no gene assigned.
- H2O + 15H-11,12-EETA => 11,12,15-THETA in the cytosol. rxn04850, no gene assigned.
- 15(S)-HPETE => 11H-14,15-EETA in the cytosol. rxn04849, no gene assigned.
- H2O + 11H-14,15-EETA => 11,14,15-THETA in the cytosol. rxn04851, no gene assigned.
- Oxygen + (5Z,8Z,11Z,14Z)-Icosatetraenoic acid => 5(S)-HPETE in the cytosol. Arachidonate:oxygen 5-oxidoreductase, no gene assigned.
- 5(S)-HPETE => H2O + Leukotriene A4 in the cytosol. arachidonate:oxygen 5-oxidoreductase, no gene assigned.
- H2O + Leukotriene A4 => Leukotriene B4 in the cytosol. (7E,9E,11Z,14Z)-(5S,6S)-5,6-Epoxyicosa-7,9,11,14-tetraenoate, no gene assigned.
- NADPH + Oxygen + H+ + Leukotriene B4 => H2O + 20-OH-Leukotriene B4 in the cytosol. (6Z,8E,1NAE,14Z)-(5S,12R)-5,12-Dihydroxyicosa-6,8,1NA,14-, no gene assigned.
- Glutathione + Leukotriene A4 => Leukotriene C4 in the cytosol. (7E,9E,11Z,14Z)-(5S,6S)-5,6-Epoxyicosa-7,9,11,14-, no gene assigned.
- H2O + Leukotriene C4 => Glutamate + Leukotriene D4 in the cytosol. (5-Glutamyl)-peptide:amino-acid 5-glutamyltransferase, no gene assigned.
- 2 Glutathione + 5(S)-HPETE => H2O + Glutathione disulfide + 5(S)-HETE in the cytosol. Glutathione: 5-HPETE oxidoreductase, no gene assigned.
- Oxygen + (5Z,8Z,11Z,14Z)-Icosatetraenoic acid => 12(S)-HPETE in the cytosol. arachidonate:oxygen 12-oxidoreductase, no gene assigned.
- NADPH_mt [mitochondria] + H+_mt [cytosol] + Prostaglandin E2_mt [mitochondria] => NADP+_mt [mitochondria] + Prostaglandin F2alpha_mt [mitochondria]. (5Z,13E)-(15S)-9alpha,11alpha,15-trihydroxyprosta-5,13-, no gene assigned.
- Oxygen + (5Z,8Z,11Z,14Z)-Icosatetraenoic acid => 12(R)-HPETE in the cytosol. Arachidonate: oxygen 12-oxidoreductase, no gene assigned.
- NADPH + Oxygen + H+ + (5Z,8Z,11Z,14Z)-Icosatetraenoic acid => H2O + 20-HETE in the cytosol. Arachidonic acid:oxygen 1-oxidoreductase, no gene assigned.
- NADPH + Oxygen + H+ + (5Z,8Z,11Z,14Z)-Icosatetraenoic acid => H2O + 19(S)-HETE in the cytosol. rxn04852, no gene assigned.
- Oxygen + (5Z,8Z,11Z,14Z)-Icosatetraenoic acid => 11(R)-HPETE in the cytosol. Arachidonate: oxygen 11-oxidoreductase, no gene assigned.
- NADPH + Oxygen + H+ + (5Z,8Z,11Z,14Z)-Icosatetraenoic acid => H2O + 14,15-EET in the cytosol. rxn04854, no gene assigned.
- H2O + 14,15-EET => 14,15-DHET in the cytosol. 14,15-EET hydrolase, no gene assigned.
- Oxygen + (5Z,8Z,11Z,14Z)-Icosatetraenoic acid => 9(S)-HPETE in the cytosol. Arachidonate:oxygen 9-oxidoreductase, no gene assigned.
- NADPH + Oxygen + H+ + (5Z,8Z,11Z,14Z)-Icosatetraenoic acid => H2O + 11,12-EET in the cytosol. rxn04856, no gene assigned.
- H2O + 11,12-EET => 11,12-DHET in the cytosol. 11,12-EET hydrolase, no gene assigned.
- NADPH + Oxygen + H+ + (5Z,8Z,11Z,14Z)-Icosatetraenoic acid => H2O + 8,9-EET in the cytosol. rxn04857, no gene assigned.
- H2O + 8,9-EET => 8,9-DHET in the cytosol. 8,9-EET hydrolase, no gene assigned.
- NADPH + Oxygen + H+ + (5Z,8Z,11Z,14Z)-Icosatetraenoic acid => H2O + 5,6-EET in the cytosol. rxn04858, no gene assigned.
- H2O + 5,6-EET => 5,6-DHET in the cytosol. 5,6-EET hydrolase, no gene assigned.
- Oxygen + (5Z,8Z,11Z,14Z)-Icosatetraenoic acid => 8(S)-HPETE in the cytosol. Arachidonate:oxygen 8-oxidoreductase, no gene assigned.
- NADPH + Oxygen + H+ + (5Z,8Z,11Z,14Z)-Icosatetraenoic acid => H2O + 16(R)-HETE in the cytosol. rxn04860, no gene assigned.